Gm2044, Eef2 mouse PMID:37612724
GO-CAM causal activity model. Organism: Mus musculus.

Activities:
1. activity of Gm2044 [mutant phenotype: PMID 37612724]
   is causally upstream of or within step 2 (estrogen biosynthetic process) [mutant phenotype: PMID 37612724]

2. estrogen biosynthetic process
   occurs in: follicular cell of ovary [PMID 37612724]

3. activity of Gm2044 [mutant phenotype: PMID 37612724]
   is causally upstream of or within regulation of mRNA binding [mutant phenotype: PMID 37612724]

4. activity of Gm2044 [mutant phenotype: PMID 37612724]
   is causally upstream of or within translation [mutant phenotype: PMID 37612724]

5. activity of Gm2044 [mutant phenotype: PMID 37612724]
   is causally upstream of or within gene expression [mutant phenotype: PMID 37612724]

6. lncRNA binding, enabled by Eef2 [direct assay: PMID 37612724]

7. protein binding, enabled by Gm2044 [physical interaction: PMID 37612724]

Gene products: Eef2, Gm2044